Organism: Homo sapiens
Assembly: Heterotetramer

Components:
- TPSB2 processed chain (Tryptase beta-2, UniProt P20231-PRO_0000027482), 4 copies

Ligands: 1 heparin (CHEBI:28304) per protomer
Disease: Associated with allergic conditions and anaphylaxis when present in high concentration in mast cells.; Asthma [MONDO:0004979]: A bronchial disease that is characterized by chronic inflammation and narrowing of the airways, which is caused by a combination of environmental and genetic factors resulting in recurring periods of wheezing (a whistling sound while breathing), chest tightness, shortness of breath, mucus production and coughing. The symptoms appear due to a variety of triggers such as allergens, irritants, respiratory infections, weather changes, exercise, stress, reflux disease, medications, foods and emotional anxiety.
EC: 3.4.21.59
PDB structures: 4a6l, 2bm2, 2fxr, 2fww, 2za5, 2gdd, 2fs9, 2fs8, 3v7t, 2fpz
Evidence: physical interaction evidence used in manual assertion (ECO:0000353); wwpdb:1a0l
References: PMID 19748655, PMID 10500112, PMID 18854315, PMID 18039527, PMID 16414069, PMID 12162961, PMID 15567416

Complex: Tryptase beta-2 complex
Complex Portal accession: CPX-3805
Also called: Tryptase beta-2 complex; Tryptase beta-3 complex; Tryptase beta-II complex; Tryptase beta-III complex

A trypsin-like serine protease predominantly found in mast cells from which it is secreted as a complex with proteoglycans upon its coupled activation-degranulation response. Active only after proteolytic removal of the pro-domain and functions both, as tetramer and monomer. Both forms are activated allosterically: The teramer is activated by insertion of the n-terminus of each protomer into its neighbour’s “activation pocket” while the monomer requires acidic conditions and heparin binding. While heparin binding in the tetramer is not required for its activity it both stabilizes the tetramer and allosterically conditions its active site. Substrates are diverse and include VIP, PAR2, pro-stromelysin, pro-urokinase, fibrinogen, cathelicidin, and kininogen. The active cleft of the tetramer faces towards the centre of the pore thus restricting accessibility for large substrates while the heparin-activated monomer processes large substrates like fibrinogen. Substrate catalysis leads to activation or inhibition of downstream biological pathways depending on context. Tryptase is an important mediator of the allergic inflammatory responses in asthma. Tryptase beta-3 is an inactive allele of beta-2.

Properties: Flat tetramer that forms two distinct symmetry-related interfaces: The two large interfaces regulate the enzymatic activity while the two small interfaces provide the heparin binding sites.

Gene Ontology: proteolysis (GO:0006508); peptidase complex (GO:1905368); peptidase activity (GO:0008233)